OptFlux repository model iNJ661m: Methionine Metabolism
Organism: Mycobacterium tuberculosis H37Rv
16 reactions and 13 genes.

reaction | equation | compartment | EC | gene rule | PMID
GCCc: glycine cleavage complex | Dihydrolipolprotein + Nicotinamide-adenine-dinucleotide -> H + Lipoylprotein + Nicotinamide-adenine-dinucleotide-reduced | cytoplasm | 1.8.1.4 | Rv0794c and lpdA | -
HSERTA: homoserine O trans acetylase | Acetyl-CoA + L-Homoserine <-> O-Acetyl-L-homoserine + Coenzyme-A | cytoplasm | 2.3.1.31 | metA | -
MTAN: methylthioadenosine nucleosidase | 5-Methylthioadenosine + H2O -> 5-Methylthio-D-ribose + Adenine | cytoplasm | 3.2.2.16, 3.2.2.9 | mtn | -
THRD_Lr: L threonine deaminse reversible | L-Threonine <-> 2-Oxobutanoate + Ammonium | cytoplasm | - | ilvA | -
ADMDCr: Adenosylmethionine decarboxylase | S-Adenosyl-L-methionine + H <-> S-Adenosylmethioninamine + CO2 | cytoplasm | - | - | -
AHC: adenosylhomocysteinase | S-Adenosyl-L-homocysteine + H2O <-> Adenosine + L-Homocysteine | cytoplasm | - | sahH | -
CYSTS: cystathionine beta synthase | L-Homocysteine + L-Serine -> L-Cystathionine + H2O | cytoplasm | 4.2.1.22 | cbs | -
CYSTGL: cystathionine g lyase | L-Cystathionine + H2O -> 2-Oxobutanoate + L-Cysteine + Ammonium | cytoplasm | 4.4.1.1 | - | -
CYSTL: cystathionine b lyase | L-Cystathionine + H2O -> L-Homocysteine + Ammonium + Pyruvate | cytoplasm | 4.4.1.8 | metC | -
HCYSMT: homocysteine S methyltransferase | S-Adenosyl-L-methionine + L-Homocysteine -> S-Adenosyl-L-homocysteine + H + L-Methionine | cytoplasm | 2.1.1, 2.1.1.10 | hemD or mmuM | -
AHCYSNS: S adenosylhomocysteine nucleosidase | S-Adenosyl-L-homocysteine + H2O -> Adenine + S-Ribosyl-L-homocysteine | cytoplasm | 3.2.2.9 | mtn | -
METAT: methionine adenosyltransferase | ATP + H2O + L-Methionine -> S-Adenosyl-L-methionine + Phosphate + Diphosphate | cytoplasm | 2.5.1.6 | metK | -
METOX1s: methionine oxidation spontaneous | Hydrogen-peroxide + L-Methionine -> H2O + L-Methionine-Sulfoxide | cytoplasm | - | - | -
METOX2s: methionine oxidation 2 spontaneous | Hydrogen-peroxide + L-Methionine -> H2O + L-methionine-R-sulfoxide | cytoplasm | - | - | -
METS: methionine synthase | 5-Methyltetrahydrofolate + L-Homocysteine -> H + L-Methionine + 5-6-7-8-Tetrahydrofolate | cytoplasm | 2.1.1.13 | metH | -
MHPGLUT: 5 methyltetrahydropteroyltriglutamate homocysteine S methyltransferase | L-Homocysteine + 5-Methyltetrahydropteroyltri-L-glutamate -> Tetrahydropteroyltri-L-glutamate + L-Methionine | cytoplasm | 2.1.1.14 | metE | -